Air Pollutants (part 71 of 72)
Homo sapiens, Comparative Toxicogenomics Database, MeSH D000393

- [Air Pollutants results in increased abundance of Particulate Matter] which results in increased gap junction channel activity, in Lung, Endothelial Cells, Cells, Cultured (PMID 37692924)
- gap 27 peptide inhibits the reaction [[Air Pollutants results in increased abundance of Particulate Matter] which results in increased gap junction channel activity], in Lung, Endothelial Cells, Cells, Cultured (PMID 37692924)
- GJA1 protein affects the reaction [[Air Pollutants results in increased abundance of Particulate Matter] which results in increased gap junction channel activity], in Lung, Endothelial Cells, Cells, Cultured (PMID 37692924)
- Air Pollutants affects gene expression, in Blood (PMID 25564368)
- [[Air Pollutants results in increased abundance of Nitrogen Dioxide] which affects glucose homeostasis] which affects the abundance of Blood Glucose, in Blood (PMID 32552747)
- [Air Pollutants results in increased abundance of Particulate Matter] which affects glucose homeostasis, in Blood (PMID 27219535)
- [[Air Pollutants results in increased abundance of Particulate Matter] which affects glucose homeostasis] which affects the abundance of Blood Glucose, in Blood (PMID 32552747)
- [Air Pollutants results in increased abundance of Particulate Matter] inhibits the reaction [Calcimycin results in decreased glutathione biosynthetic process], in Bronchi, Epithelial Cells, Cell Line (PMID 26419736)
- [Air Pollutants results in increased abundance of Particulate Matter] which affects glutathione biosynthetic process, in Bronchi, Epithelial Cells, Cell Line (PMID 29753072)
- [Air Pollutants results in increased abundance of Particulate Matter] which results in decreased glutathione biosynthetic process, in Bronchi, Epithelial Cells, Cell Line (PMID 26419736)
- dorsomorphin promotes the reaction [[Air Pollutants results in increased abundance of Particulate Matter] which affects glutathione biosynthetic process], in Bronchi, Epithelial Cells, Cell Line (PMID 29753072)
- [PRKAA2 protein affects the susceptibility to [Air Pollutants results in increased abundance of Particulate Matter]] which affects glutathione biosynthetic process, in Bronchi, Epithelial Cells, Cell Line (PMID 29753072)
- [Air Pollutants results in increased abundance of Particulate Matter] which affects glutathione metabolic process, in Bronchi, Epithelial Cells, Cell Line (PMID 35795853)
- [[Air Pollutants results in increased abundance of Particulate Matter] which affects glutathione metabolic process] which results in decreased abundance of Glutathione, in Bronchi, Epithelial Cells, Cell Line (PMID 35795853)
- salvianolic acid B inhibits the reaction [[[Air Pollutants results in increased abundance of Particulate Matter] which affects glutathione metabolic process] which results in decreased abundance of Glutathione], in Bronchi, Epithelial Cells, Cell Line (PMID 35795853)
- ST2825 inhibits the reaction [[[Air Pollutants results in increased abundance of Particulate Matter] which affects glutathione metabolic process] which results in decreased abundance of Glutathione], in Bronchi, Epithelial Cells, Cell Line (PMID 35795853)
- [[Vehicle Emissions results in increased abundance of Air Pollutants] which affects glutathione metabolic process] which results in increased abundance of Glutathione Disulfide, in Urine (PMID 38136241)
- [Air Pollutants results in increased abundance of Nitrogen Dioxide] which results in decreased hemoglobin biosynthetic process, in Blood (PMID 28153527)
- [Air Pollutants results in increased abundance of Particulate Matter] which results in decreased hemoglobin biosynthetic process, in Blood (PMID 28153527)
- [Air Pollutants results in increased abundance of Particulate Matter] which affects host-mediated regulation of intestinal microbiota composition, in Intestines, Feces (PMID 38123012)
- [Air Pollutants results in increased abundance of Nitrogen Dioxide] which results in increased hypomethylation of CpG island, in Blood, Leukocytes (PMID 28843141)
- [Air Pollutants results in increased abundance of Nitrogen Oxides] which results in increased hypomethylation of CpG island, in Blood, Leukocytes (PMID 28843141)
- Air Pollutants results in increased IgE immunoglobulin complex, circulating, in Serum (PMID 24899876)
- Air Pollutants results in increased inflammatory response, in Brain (PMID 15513908)
- [[IL6 gene SNP affects the susceptibility to [[Air Pollutants results in increased abundance of Vehicle Emissions] which results in increased abundance of Nitrogen Dioxide]] which results in increased interleukin-6 production] which results in increased secretion of IL6 protein, in Blood (PMID 24056475)
- [Air Pollutants results in increased abundance of Carbon] which affects keratinocyte differentiation, in Embryonic Stem Cells (PMID 31791492)
- [[Air Pollutants results in increased abundance of Carbon] which affects keratinocyte differentiation] which results in decreased expression of CCL20 mRNA, in Embryonic Stem Cells (PMID 31791492)
- [[Air Pollutants results in increased abundance of Carbon] which affects keratinocyte differentiation] which results in decreased expression of COL7A1 mRNA, in Embryonic Stem Cells (PMID 31791492)
- [[Air Pollutants results in increased abundance of Carbon] which affects keratinocyte differentiation] which results in decreased expression of CXCL1 mRNA, in Embryonic Stem Cells (PMID 31791492)
- [[Air Pollutants results in increased abundance of Carbon] which affects keratinocyte differentiation] which results in decreased expression of CXCL2 mRNA, in Embryonic Stem Cells (PMID 31791492)
- [[Air Pollutants results in increased abundance of Carbon] which affects keratinocyte differentiation] which results in decreased expression of CXCL3 mRNA, in Embryonic Stem Cells (PMID 31791492)
- [[Air Pollutants results in increased abundance of Carbon] which affects keratinocyte differentiation] which results in decreased expression of CXCL8 mRNA, in Embryonic Stem Cells (PMID 31791492)
- [[Air Pollutants results in increased abundance of Carbon] which affects keratinocyte differentiation] which results in decreased expression of IL1B mRNA, in Embryonic Stem Cells (PMID 31791492)
- [[Air Pollutants results in increased abundance of Carbon] which affects keratinocyte differentiation] which results in decreased expression of IL6 mRNA, in Embryonic Stem Cells (PMID 31791492)
- [[Air Pollutants results in increased abundance of Carbon] which affects keratinocyte differentiation] which results in decreased expression of KRT14 mRNA, in Embryonic Stem Cells (PMID 31791492)
- [[Air Pollutants results in increased abundance of Carbon] which affects keratinocyte differentiation] which results in decreased expression of KRT14 protein, in Embryonic Stem Cells (PMID 31791492)
- [[Air Pollutants results in increased abundance of Carbon] which affects keratinocyte differentiation] which results in decreased expression of KRT16 mRNA, in Embryonic Stem Cells (PMID 31791492)
- [[Air Pollutants results in increased abundance of Carbon] which affects keratinocyte differentiation] which results in decreased expression of KRT5 mRNA, in Embryonic Stem Cells (PMID 31791492)
- [[Air Pollutants results in increased abundance of Carbon] which affects keratinocyte differentiation] which results in decreased expression of S100A7 mRNA, in Embryonic Stem Cells (PMID 31791492)
- [[Air Pollutants results in increased abundance of Carbon] which affects keratinocyte differentiation] which results in decreased expression of S100A9 mRNA, in Embryonic Stem Cells (PMID 31791492)
- [[Air Pollutants results in increased abundance of Carbon] which affects keratinocyte differentiation] which results in increased expression of KRT18 mRNA, in Embryonic Stem Cells (PMID 31791492)
- [[Air Pollutants results in increased abundance of Carbon] which affects keratinocyte differentiation] which results in increased expression of KRT8 mRNA, in Embryonic Stem Cells (PMID 31791492)
- [[Air Pollutants results in increased abundance of Carbon] which affects keratinocyte differentiation] which results in increased expression of TP63 mRNA, in Embryonic Stem Cells (PMID 31791492)
- [[Air Pollutants results in increased abundance of Carbon] which affects keratinocyte differentiation] which results in increased expression of TP63 protein, in Embryonic Stem Cells (PMID 31791492)
- Air Pollutants results in decreased learning or memory, in Brain (PMID 26080420)
- [Air Pollutants results in increased abundance of Particulate Matter] which results in decreased learning or memory, in Brain (PMID 26641520)
- [Air Pollutants results in increased abundance of Particulate Matter] which results in increased lipid catabolic process, in Turbinates, Fibroblasts, Cells, Cultured (PMID 30758914)
- [[Air Pollutants results in increased abundance of Particulate Matter] which results in increased lipid catabolic process] which results in increased abundance of Malondialdehyde, in Turbinates, Fibroblasts, Cells, Cultured (PMID 30758914)
- Thioctic Acid inhibits the reaction [[[Air Pollutants results in increased abundance of Particulate Matter] which results in increased lipid catabolic process] which results in increased abundance of Malondialdehyde], in Turbinates, Fibroblasts, Cells, Cultured (PMID 30758914)
- [[Air Pollutants results in increased abundance of [Particulate Matter co-treated with Nitrogen Dioxide]] which affects L-phenylalanine metabolic process] which affects the abundance of Phenylalanine, in Serum (PMID 35091019)
- Air Pollutants results in increased mast cell degranulation, in Heart Ventricles, Myocardium, Nerve Fibers, Mast Cells (PMID 22907983)
- [[[Vehicle Emissions results in increased abundance of Air Pollutants] which results in increased abundance of Carbon Monoxide] which results in increased membrane lipid catabolic process] which results in increased abundance of 8-epi-prostaglandin F2alpha, in Urine (PMID 34417545)
- [[[Vehicle Emissions results in increased abundance of Air Pollutants] which results in increased abundance of Carbon] which results in increased membrane lipid catabolic process] which results in increased abundance of 8-epi-prostaglandin F2alpha, in Urine (PMID 34417545)
- [[[Vehicle Emissions results in increased abundance of Air Pollutants] which results in increased abundance of Nitrogen Dioxide] which results in increased membrane lipid catabolic process] which results in increased abundance of 8-epi-prostaglandin F2alpha, in Urine (PMID 34417545)
- [[[Vehicle Emissions results in increased abundance of Air Pollutants] which results in increased abundance of Nitrogen Oxides] which results in increased membrane lipid catabolic process] which results in increased abundance of 8-epi-prostaglandin F2alpha, in Urine (PMID 34417545)
- [[[Vehicle Emissions results in increased abundance of Air Pollutants] which results in increased abundance of Particulate Matter] which results in increased membrane lipid catabolic process] which results in increased abundance of 8-epi-prostaglandin F2alpha, in Urine (PMID 34417545)
- [[[Vehicle Emissions results in increased abundance of Air Pollutants] which results in increased abundance of Polycyclic Aromatic Hydrocarbons] which results in increased membrane lipid catabolic process] which results in increased abundance of 8-epi-prostaglandin F2alpha, in Urine (PMID 34417545)
- [[Air Pollutants results in increased abundance of Particulate Matter] which affects nervous system process] which affects memory, in Brain (PMID 34750260)
- [Air Pollutants results in increased abundance of Particulate Matter] which results in decreased memory, in Brain (PMID 26641520)
- [[Vehicle Emissions results in increased abundance of Air Pollutants] which affects metabolic process] which results in decreased abundance of ALB protein, in Plasma (PMID 38136241)
- [[Vehicle Emissions results in increased abundance of Air Pollutants] which affects metabolic process] which results in decreased abundance of Malondialdehyde, in Urine (PMID 38136241)
- [[Vehicle Emissions results in increased abundance of Air Pollutants] which affects metabolic process] which results in decreased abundance of trimethylamine, in Plasma (PMID 38136241)
- [Air Pollutants results in increased abundance of Particulate Matter] which results in decreased microvillus organization, in A549 Cells (PMID 25847963)
- [[Vehicle Emissions results in increased abundance of Air Pollutants] which results in increased abundance of Carbon Dioxide] which affects miRNA transcription, in Blood Cells (PMID 29980036)
- [[Vehicle Emissions results in increased abundance of Air Pollutants] which results in increased abundance of Particulate Matter] which affects miRNA transcription, in Blood Cells (PMID 29980036)
- [Air Pollutants results in decreased mitochondrial DNA metabolic process] which affects the expression of ND1 mRNA, in Placenta, Mitochondria (PMID 26317635)
- [[Air Pollutants results in increased abundance of Particulate Matter] which affects mitochondrial genome maintenance] which results in increased mutagenesis of ATP6 gene, in Placenta, Mitochondria (PMID 34785263)
- [[Air Pollutants results in increased abundance of Particulate Matter] which affects mitochondrial genome maintenance] which results in increased mutagenesis of ATP8 gene, in Placenta, Mitochondria (PMID 34785263)
- [[Air Pollutants results in increased abundance of Particulate Matter] which affects mitochondrial genome maintenance] which results in increased mutagenesis of ND5 gene, in Placenta, Mitochondria (PMID 34785263)
- [Air Pollutants results in increased abundance of Particulate Matter] which results in decreased mitochondrion organization, in Bronchi, Epithelial Cells, Cell Line (PMID 30278417)
- [Air Pollutants results in increased abundance of Particulate Matter] which results in decreased mitochondrion organization, in Bronchi, Epithelial Cells, Cells, Cultured (PMID 30278417)
- [Air Pollutants results in increased abundance of Particulate Matter] which results in decreased mitochondrion organization, in A549 Cells (PMID 25847963)
- [Air Pollutants results in increased abundance of Particulate Matter] which results in increased modulation by virus of host process, in A549 Cells (PMID 31669364)
- [[Air Pollutants results in increased abundance of Particulate Matter] which results in increased modulation by virus of host process] which results in decreased expression of CASP3 protein, in A549 Cells (PMID 31669364)
- [[Air Pollutants results in increased abundance of Particulate Matter] which results in increased modulation by virus of host process] which results in decreased expression of CASP9 protein, in A549 Cells (PMID 31669364)
- [[Air Pollutants results in increased abundance of Particulate Matter] which results in increased modulation by virus of host process] which results in decreased expression of TBK1 protein, in A549 Cells (PMID 31669364)
- [[Air Pollutants results in increased abundance of Particulate Matter] which results in increased modulation by virus of host process] which results in decreased phosphorylation of IRF3 protein, in A549 Cells (PMID 31669364)
- [[Air Pollutants results in increased abundance of Particulate Matter] which results in increased modulation by virus of host process] which results in increased phosphorylation of MAPK1 protein, in A549 Cells (PMID 31669364)
- [[Air Pollutants results in increased abundance of Particulate Matter] which results in increased modulation by virus of host process] which results in increased phosphorylation of MAPK3 protein, in A549 Cells (PMID 31669364)
- benzyloxycarbonylleucyl-leucyl-leucine aldehyde inhibits the reaction [[[Air Pollutants results in increased abundance of Particulate Matter] which results in increased modulation by virus of host process] which results in decreased phosphorylation of IRF3 protein], in A549 Cells (PMID 31669364)
- Air Pollutants results in decreased motor behavior, in Brain (PMID 24992486)
- Air Pollutants results in decreased motor behavior, in Musculoskeletal System (PMID 18941584)
- [Air Pollutants results in increased abundance of Nitrogen Dioxide] which results in decreased motor behavior (PMID 28921105)
- [Air Pollutants results in increased abundance of Particulate Matter] which results in increased negative regulation of cell population proliferation, in Lung, Epithelial Cells, Cell Line (PMID 34331613)
- Air Pollutants results in increased negative regulation of cell population proliferation, in Respiratory Mucosa, Cell Line, Transformed (PMID 35060675)
- [[[Vehicle Emissions results in increased abundance of Air Pollutants] which results in increased abundance of Nitrogen Dioxide] which results in increased negative regulation of cholesterol metabolic process] which results in decreased abundance of Cholesterol, HDL, in Serum (PMID 34417545)
- [[[Vehicle Emissions results in increased abundance of Air Pollutants] which results in increased abundance of Nitrogen Oxides] which results in increased negative regulation of cholesterol metabolic process] which results in decreased abundance of Cholesterol, HDL, in Serum (PMID 34417545)
- [Air Pollutants results in increased abundance of Particulate Matter] which affects negative regulation of DNA-templated transcription, in Leukocytes (PMID 26298100)
- [Air Pollutants results in increased abundance of Particulate Matter] which results in increased negative regulation of nitric oxide biosynthetic process, in Kidney, Kidney Tubules, Proximal, Cell Line (PMID 37263574)
- [Vitamin B 6 co-treated with Vitamin B 12 co-treated with Folic Acid] inhibits the reaction [[Air Pollutants results in increased abundance of Particulate Matter] which results in increased negative regulation of nitric oxide biosynthetic process], in Kidney, Kidney Tubules, Proximal, Cell Line (PMID 37263574)
- [Air Pollutants results in increased abundance of Particulate Matter] which results in increased negative regulation of respiratory gaseous exchange, in Lung (PMID 26734713)
- [Air Pollutants results in increased methylation of FOXP3 promoter] which results in increased negative regulation of T cell activation, in T-Lymphocytes, Regulatory (PMID 29317916)
- [Air Pollutants results in increased abundance of Nitrogen Dioxide] which results in increased negative regulation of telomere maintenance, in Leukocytes, Telomere (PMID 31393792)
- [Air Pollutants results in increased abundance of Particulate Matter] which results in increased negative regulation of telomere maintenance, in Leukocytes, Telomere (PMID 31393792)
- [CYP1B1 gene SNP affects the susceptibility to Air Pollutants] which results in decreased neural tube development, in Fetus, Neural Tube (PMID 25051309)
- SULT1A1 gene SNP affects the reaction [[[Coal results in increased abundance of Smoke] which results in increased abundance of Air Pollutants] which results in decreased neural tube development], in Fetus, Neural Tube (PMID 24307569)
- Air Pollutants affects oxylipin biosynthetic process, in Lung (PMID 21897859)
- [Air Pollutants results in increased abundance of Particulate Matter] which results in decreased phagocytosis, in Leukocytes, Mononuclear (PMID 31295271)
- [[Air Pollutants results in increased abundance of Ozone] which affects phosphatidylcholine metabolic process] which affects the abundance of Phosphatidylcholines, in Serum (PMID 35091019)
- [Air Pollutants results in increased abundance of Vehicle Emissions] which results in increased pigment accumulation in tissues, in Skin, Cells, Cultured (PMID 35150043)
- [Ascorbic Acid co-treated with neohesperidin co-treated with pycnogenols co-treated with Tocopherols co-treated with Hyaluronic Acid] inhibits the reaction [[Air Pollutants results in increased abundance of Vehicle Emissions] which results in increased pigment accumulation in tissues], in Skin, Cells, Cultured (PMID 35150043)
- [Air Pollutants results in increased abundance of Nitrogen Dioxide] which results in decreased placenta blood vessel development, in Placenta (PMID 27384326)
- [Air Pollutants results in increased abundance of Nitrogen Oxides] which affects placenta development, in Placenta (PMID 34941772)
- Air Pollutants results in increased platelet aggregation, in Blood Platelets (PMID 23646463)
- Air Pollutants results in increased positive regulation of apoptotic process, in Respiratory Mucosa, Cell Line, Transformed (PMID 35060675)
- Air Pollutants results in increased positive regulation of cellular response to oxidative stress, in Lung, Cells, Cultured (PMID 29508652)
- [Air Pollutants results in increased abundance of Particulate Matter] which results in increased positive regulation of cytokine production involved in inflammatory response, in Kidney, Serum (PMID 39156153)
- [[Air Pollutants results in increased abundance of Particulate Matter] which results in increased positive regulation of cytokine production involved in inflammatory response] which results in increased secretion of IL1B protein, in Kidney, Serum (PMID 39156153)
- [[Air Pollutants results in increased abundance of Sulfates] which results in increased positive regulation of cytokine production involved in inflammatory response] which results in increased secretion of TNF protein, in Kidney, Serum (PMID 39156153)
- Air Pollutants results in increased positive regulation of cytokine production involved in inflammatory response, in Lung, Cells, Cultured (PMID 29508652)
- Air Pollutants results in increased positive regulation of cytolysis, in Lung, Cells, Cultured (PMID 29508652)
- [Air Pollutants results in increased abundance of Particulate Matter] which affects positive regulation of DNA-templated transcription, in Leukocytes (PMID 26298100)
- [Air Pollutants results in increased abundance of Particulate Matter] which results in increased positive regulation of ferroptosis, in Neural Stem Cells, Cell Line, Tumor (PMID 35608139)
- ferrostatin-1 inhibits the reaction [[Air Pollutants results in increased abundance of Particulate Matter] which results in increased positive regulation of ferroptosis], in Neural Stem Cells, Cell Line, Tumor (PMID 35608139)
- [Air Pollutants results in increased abundance of Ozone] which results in increased positive regulation of heart rate, in Heart (PMID 31349208)
- Air Pollutants results in increased positive regulation of hydrogen peroxide biosynthetic process, in Coronary Vessels, Endothelial Cells (PMID 24752501)
- Air Pollutants results in increased positive regulation of I-kappaB phosphorylation, in Respiratory Mucosa, Cell Line, Transformed (PMID 35060675)
- [Air Pollutants results in increased abundance of Particulate Matter] which results in increased positive regulation of inflammatory response, in Bronchi, Epithelium, Cell Line, Tumor (PMID 28649040)
- [Air Pollutants results in increased abundance of Particulate Matter] which results in increased positive regulation of inflammatory response, in Lung, Epithelial Cells, Cell Line (PMID 34331613)
- Air Pollutants results in increased positive regulation of inflammatory response, in Lung, Epithelial Cells, Cell Line, Tumor (PMID 25279798)
- MIR149 mRNA inhibits the reaction [[Air Pollutants results in increased abundance of Particulate Matter] which results in increased positive regulation of inflammatory response], in Lung, Epithelial Cells, Cell Line (PMID 34331613)
- NOS2 gene SNP affects the susceptibility to [[Air Pollutants results in increased abundance of Nitrogen Dioxide] which results in increased positive regulation of inflammatory response], in Lung (PMID 37386634)
- NOS2 gene SNP affects the susceptibility to [[Air Pollutants results in increased abundance of Particulate Matter] which results in increased positive regulation of inflammatory response], in Lung (PMID 37386634)
- SFTPA1 gene SNP affects the susceptibility to [[Air Pollutants results in increased abundance of Ozone] which results in increased positive regulation of inflammatory response], in Lung (PMID 37386634)
- TAB2 mRNA promotes the reaction [[Air Pollutants results in increased abundance of Particulate Matter] which results in increased positive regulation of inflammatory response], in Lung, Epithelial Cells, Cell Line (PMID 34331613)
- [[Vehicle Emissions results in increased abundance of Air Pollutants] which results in increased abundance of Nitrogen Dioxide] which results in increased positive regulation of interleukin-10 production, in Serum (PMID 28669936)
- [[Vehicle Emissions results in increased abundance of Air Pollutants] which results in increased abundance of Particulate Matter] which results in increased positive regulation of interleukin-10 production, in Serum (PMID 28669936)
- [[Vehicle Emissions results in increased abundance of Air Pollutants] which results in increased abundance of Nitrogen Dioxide] which results in increased positive regulation of interleukin-13 production, in Blood (PMID 28669936)
- [[Air Pollutants results in increased abundance of Particulate Matter] which results in increased positive regulation of interleukin-1 beta production] which results in increased secretion of IL1B protein, in Serum (PMID 39156153)
- [[Vehicle Emissions results in increased abundance of Air Pollutants] which results in increased abundance of Carbon] which results in increased positive regulation of interleukin-1 beta production, in Blood (PMID 26276052)
- [FGB gene SNP results in increased susceptibility to Air Pollutants] which results in increased positive regulation of interleukin-6 production, in Plasma (PMID 19750100)
- [IL6 gene SNP results in increased susceptibility to Air Pollutants] which results in increased positive regulation of interleukin-6 production, in Plasma (PMID 19750100)
- [[Vehicle Emissions results in increased abundance of Air Pollutants] which results in increased abundance of Nitrogen Dioxide] which results in increased positive regulation of interleukin-6 production, in Serum (PMID 28669936)
- [[Vehicle Emissions results in increased abundance of Air Pollutants] which results in increased abundance of Particulate Matter] which results in increased positive regulation of interleukin-6 production, in Serum (PMID 28669936)
- [[Air Pollutants results in increased abundance of Malondialdehyde] which results in increased positive regulation of interleukin-8 production] which results in increased secretion of CXCL8 protein, in Nasal Cavity (PMID 18234317)
- Air Pollutants results in increased positive regulation of nitric oxide biosynthetic process, in Respiratory Mucosa, Cell Line, Transformed (PMID 35060675)
- Air Pollutants results in increased positive regulation of p38MAPK cascade, in Respiratory Mucosa, Cell Line, Transformed (PMID 35060675)
- Air Pollutants results in increased positive regulation of protein localization to nucleus, in Respiratory Mucosa, Cell Line, Transformed (PMID 35060675)
- [Air Pollutants results in increased positive regulation of protein localization to nucleus] which affects the localization of RELA protein, in Respiratory Mucosa, Cell Line, Transformed (PMID 35060675)
- [Air Pollutants results in increased abundance of Particulate Matter] which results in increased positive regulation of reactive oxygen species biosynthetic process, in Bronchi, Epithelium, Cell Line, Tumor (PMID 28649040)
- [Air Pollutants results in increased abundance of Particulate Matter] which results in increased positive regulation of reactive oxygen species biosynthetic process, in Kidney, Kidney Tubules, Proximal, Cell Line (PMID 37263574)
- Air Pollutants results in increased positive regulation of reactive oxygen species biosynthetic process, in Lung, Epithelial Cells, Cell Line, Tumor (PMID 25279798)
- Air Pollutants results in increased positive regulation of reactive oxygen species biosynthetic process, in Respiratory Mucosa, Cell Line, Transformed (PMID 35060675)
- [Vitamin B 6 co-treated with Vitamin B 12 co-treated with Folic Acid] inhibits the reaction [[Air Pollutants results in increased abundance of Particulate Matter] which results in increased positive regulation of reactive oxygen species biosynthetic process], in Kidney, Kidney Tubules, Proximal, Cell Line (PMID 37263574)
- [Air Pollutants results in increased abundance of Sulfates] which results in increased positive regulation of receptor signaling pathway via JAK-STAT, in Kidney (PMID 39156153)
- [Air Pollutants results in increased abundance of Particulate Matter] which results in decreased positive regulation of somatic stem cell population maintenance, in Blood, Endothelial Progenitor Cells (PMID 27311922)
- Air Pollutants results in increased positive regulation of transcription from RNA polymerase II promoter in response to oxidative stress, in Bronchi, Epithelial Cells, Cell Line (PMID 23649983)
- [Air Pollutants results in increased abundance of Sulfates] which results in increased positive regulation of tumor necrosis factor-mediated signaling pathway, in Kidney (PMID 39156153)
- [[Air Pollutants results in increased abundance of Sulfates] which results in increased positive regulation of tumor necrosis factor production] which results in increased secretion of TNF protein, in Serum (PMID 39156153)
- [[Vehicle Emissions results in increased abundance of Air Pollutants] which results in increased abundance of Nitrogen Dioxide] which results in increased positive regulation of tumor necrosis factor production, in Blood (PMID 28669936)
- Air Pollutants results in increased production of molecular mediator involved in inflammatory response, in Plasma (PMID 17182639)
- [[Air Pollutants results in increased abundance of Particulate Matter] which co-treated with lipopolysaccharide, Escherichia coli O111 B4] results in increased protein-containing complex assembly, in THP-1 Cells (PMID 38698414)
